microRNA: hsa-miR-7847-3p
Species: Homo sapiens
Database: miRTarBase
Content: experimentally tested microRNA to target interactions; genes are those of the organism named

Weak evidence from HITS-CLIP, PMID 19536157 (6):
- PTGS1 (prostaglandin-endoperoxide synthase 1)
- WRN (WRN RecQ like helicase)
- RARS2 (arginyl-tRNA synthetase 2, mitochondrial)
- GBP4 (guanylate binding protein 4)
- ATXN3 (ataxin 3)
- LYRM4 (LYR motif containing 4)

Weak evidence from HITS-CLIP, PMID 22927820 (1):
SAR1B

Weak evidence from HITS-CLIP, PMID 23313552 (14):
BRIX1, C1orf174, CAMKK2, CNNM3, COX6B1, GAPVD1, KLHL30, NT5DC3, RCC2, SLC25A32, SPINDOC, SUMO2, TBC1D19, XPO6

Weak evidence from HITS-CLIP, PMID 23706177 (3):
- CEP57L1 (centrosomal protein 57 like 1)
- MACC1 (MET transcriptional regulator MACC1)
- ZDBF2 (zinc finger DBF-type containing 2)

Weak evidence from HITS-CLIP, PMID 23824327 (14):
ALDOA, ARSK, ATMIN, C1orf116, CNBP, GLCCI1, IREB2, MAK, MRM3, PLCE1, RPL28, SNRPD1, ZNF280C, ZNF500

Weak evidence from HITS-CLIP, PMID 24906430 (2):
KCNQ5, NOP14

Weak evidence from HITS-CLIP, PMID 27418678 (2):
MAP2, TNIP3

Weak evidence from HITS-CLIP, PMID 28735896 (2):
ADCY5, WNT10A

Weak evidence from PAR-CLIP, PMID 20371350 (18):
- SERTAD2 (SERTA domain containing 2)
- TAF8 (TATA-box binding protein associated factor 8)
- NKAP (NFKB activating protein)
- RAB6C (RAB6C, member RAS oncogene family)
- SESN3 (sestrin 3)
- EIF4EBP1 (eukaryotic translation initiation factor 4E binding protein 1)
- CSF1 (colony stimulating factor 1)
- ISLR2 (immunoglobulin superfamily containing leucine rich repeat 2)
- URGCP-MRPS24 (URGCP-MRPS24 readthrough)
- LPP (LIM domain containing preferred translocation partner in lipoma)
- MTF2 (metal response element binding transcription factor 2)
- TRAF6 (TNF receptor associated factor 6)
- CYP7B1 (cytochrome P450 family 7 subfamily B member 1)
- DBNDD2 (dysbindin domain containing 2)
- HIPK1 (homeodomain interacting protein kinase 1)
- LLPH (LLP homolog, long-term synaptic facilitation factor)
- QPCT (glutaminyl-peptide cyclotransferase)
- NUP188 (nucleoporin 188)

Weak evidence from PAR-CLIP, PMID 21572407 (7):
BMP3, KYAT3, MTHFR, NCBP3, NCR3LG1, PMPCA, TRPC3

Weak evidence from PAR-CLIP, PMID 22012620 (4):
- EDA2R (ectodysplasin A2 receptor)
- PODXL (podocalyxin like)
- SULT1B1 (sulfotransferase family 1B member 1)
- TMOD2 (tropomodulin 2)

Weak evidence from PAR-CLIP, PMID 22100165 (1):
- CCBE1 (collagen and calcium binding EGF domains 1)

Weak evidence from PAR-CLIP, PMID 23446348 (27):
AMD1, ZNF431, SHISA9, FAM241A, IGF1, UBE2D3, RAB32, PTBP2, ZNF141, PGPEP1, CREBL2, AGTPBP1, HDGF, ZNF100, EBNA1BP2, ZNF529, CSDC2, NPAP1, TIGAR, PROM2, CDK19, OR7D2, NIPAL3, RBM22, CERT1,
SPTBN2, SLC30A5

Weak evidence from PAR-CLIP, PMID 23592263 (101):
- ABCF1 (ATP binding cassette subfamily F member 1)
- ANKRD40 (ankyrin repeat domain 40)
- AP1S1 (adaptor related protein complex 1 subunit sigma 1)
- AP1S3 (adaptor related protein complex 1 subunit sigma 3)
- ATP6V1F (ATPase H+ transporting V1 subunit F)
- ATXN7L3B (ataxin 7 like 3B)
- BICDL1 (BICD family like cargo adaptor 1)
- BTF3L4 (basic transcription factor 3 like 4)
- BTG2 (BTG anti-proliferation factor 2)
- C1orf226 (chromosome 1 open reading frame 226)
- C3 (complement C3)
- CALR (calreticulin)
- CCDC117 (coiled-coil domain containing 117)
- CES2 (carboxylesterase 2)
- CHAC1 (ChaC glutathione specific gamma-glutamylcyclotransferase 1)
- CLPSL1 (colipase like 1)
- CYP2B6 (cytochrome P450 family 2 subfamily B member 6)
- DNAJC10 (DnaJ heat shock protein family (Hsp40) member C10)
- DNAL1 (dynein axonemal light chain 1)
- DTX3L (deltex E3 ubiquitin ligase 3L)
- EFNB1 (ephrin B1)
- GLG1 (golgi glycoprotein 1)
- GLO1 (glyoxalase I)
- GPR107 (G protein-coupled receptor 107)
- GPR137C (G protein-coupled receptor 137C)
- GPR156 (G protein-coupled receptor 156)
- GPRC5A (G protein-coupled receptor class C group 5 member A)
- GPX7 (glutathione peroxidase 7)
- GRK2 (G protein-coupled receptor kinase 2)
- GTF2F1 (general transcription factor IIF subunit 1)
- GZMM (granzyme M)
- HAVCR1 (hepatitis A virus cellular receptor 1)
- HIRIP3 (HIRA interacting protein 3)
- HMX1 (H6 family homeobox 1)
- IFNLR1 (interferon lambda receptor 1)
- JOSD1 (Josephin domain containing 1)
- KIF13A (kinesin family member 13A)
- KRR1 (KRR1 small subunit processome component)
- KSR2 (kinase suppressor of ras 2)
- LAX1 (lymphocyte transmembrane adaptor 1)
- LRP10 (LDL receptor related protein 10)
- LY6E (lymphocyte antigen 6 family member E)
- M6PR (mannose-6-phosphate receptor, cation dependent)
- MARVELD2 (MARVEL domain containing 2)
- MAT2A (methionine adenosyltransferase 2A)
- MATCAP1 (microtubule associated tyrosine carboxypeptidase 1)
- MEIS3P1 (Meis homeobox 3 pseudogene 1)
- MGAT5 (alpha-1,6-mannosylglycoprotein 6-beta-N-acetylglucosaminyltransferase)
- MKNK2 (MAPK interacting serine/threonine kinase 2)
- MPL (MPL proto-oncogene, thrombopoietin receptor)
- MPLKIP (M-phase specific PLK1 interacting protein)
- MRPL12 (mitochondrial ribosomal protein L12)
- MTMR12 (myotubularin related protein 12)
- MXI1 (MAX interactor 1, dimerization protein)
- MXRA7 (matrix remodeling associated 7)
- NAA50 (N-alpha-acetyltransferase 50, NatE catalytic subunit)
- NUFIP2 (nuclear FMR1 interacting protein 2)
- NUP155 (nucleoporin 155)
- PACSIN1 (protein kinase C and casein kinase substrate in neurons 1)
- PARP11 (poly(ADP-ribose) polymerase family member 11)
- PEDS1 (plasmanylethanolamine desaturase 1)
- PEDS1-UBE2V1 (PEDS1-UBE2V1 readthrough)
- PEG10 (paternally expressed 10)
- PITPNA (phosphatidylinositol transfer protein alpha)
- PKM (pyruvate kinase M1/2)
- PNMA8B (PNMA family member 8B)
- POLR2J3 (RNA polymerase II subunit J3)
- POTED (POTE ankyrin domain family member D)
- PRR12 (proline rich 12)
- PTGES3L (prostaglandin E synthase 3 like)
- PTMA (prothymosin alpha)
- RANGAP1 (Ran GTPase activating protein 1)
- RAP1GDS1 (Rap1 GTPase-GDP dissociation stimulator 1)
- RECK (reversion inducing cysteine rich protein with kazal motifs)
- REST (RE1 silencing transcription factor)
- SCO1 (synthesis of cytochrome C oxidase 1)
- SERBP1 (SERPINE1 mRNA binding protein 1)
- SHISA6 (shisa family member 6)
- SIKE1 (suppressor of IKBKE 1)
- SLC38A7 (solute carrier family 38 member 7)
- SLC7A5 (solute carrier family 7 member 5)
- SOD2 (superoxide dismutase 2)
- SOX11 (SRY-box transcription factor 11)
- SRSF1 (serine and arginine rich splicing factor 1)
- SYT2 (synaptotagmin 2)
- TCOF1 (treacle ribosome biogenesis factor 1)
- TMEM254 (transmembrane protein 254)
- TNRC6B (trinucleotide repeat containing adaptor 6B)
- TOR1AIP2 (torsin 1A interacting protein 2)
- TRAF1 (TNF receptor associated factor 1)
- UBE2V1 (ubiquitin conjugating enzyme E2 V1)
- UBFD1 (ubiquitin family domain containing 1)
- UPK3BL1 (uroplakin 3B like 1)
- VPS33A (VPS33A core subunit of CORVET and HOPS complexes)
- VWA1 (von Willebrand factor A domain containing 1)
- ZFP69B (ZFP69 zinc finger protein B)
- ZMAT5 (zinc finger matrin-type 5)
- ZNF17 (zinc finger protein 17)
- ZNF467 (zinc finger protein 467)
- ZNF587 (zinc finger protein 587)
- ZNF611 (zinc finger protein 611)

Weak evidence from PAR-CLIP, PMID 24398324 (1):
- ZC3H11A (zinc finger CCCH-type containing 11A)

Weak evidence from PAR-CLIP, PMID 26701625 (56):
ADAMTSL1, ANKRD52, ANXA6, ARHGAP35, ARL2, ATP8B2, CBL, CBS, CDK6, CHD4, COL1A1, CPSF7, DMTN, EVI5, FGFR1, GET3, GPS1, HIGD2A, HNRNPUL1, HP1BP3, HPCAL1, IRGQ, ISY1-RAB43, KIAA0513, LILRA2,
MRO, MRPL44, MSI2, NACC1, NCAPH, NDRG1, NPLOC4, NUGGC, PDCL3, PGAP4, PGBD4, PIGW, PLD3, PLEC, PLXNB1, PPP1R18, PPP2R2A, PTMS, PTPN1, RAD51, RBM28, RBM38, SIRPA, SLC36A2, SOCS7,
SOWAHC, SRF, STK35, TSNARE1, WBP2, ZNF609

Weak evidence from PAR-CLIP, PMID 27292025 (54):
- GRHL2 (grainyhead like transcription factor 2)
- SPCS3 (signal peptidase complex subunit 3)
- HACE1 (HECT domain and ankyrin repeat containing E3 ubiquitin protein ligase 1)
- STYX (serine/threonine/tyrosine interacting protein)
- RC3H1 (ring finger and CCCH-type domains 1)
- ZDHHC24 (zDHHC palmitoyltransferase 24)
- SLC41A2 (solute carrier family 41 member 2)
- LRRD1 (leucine rich repeats and death domain containing 1)
- PPP1R12B (protein phosphatase 1 regulatory subunit 12B)
- ZFP42 (ZFP42 zinc finger protein)
- SNTB2 (syntrophin beta 2)
- TANK (TRAF family member associated NFKB activator)
- ATP5F1A (ATP synthase F1 subunit alpha)
- ABCF3 (ATP binding cassette subfamily F member 3)
- ERGIC1 (endoplasmic reticulum-golgi intermediate compartment 1)
- FN3KRP (fructosamine 3 kinase related protein)
- DYNC1LI2 (dynein cytoplasmic 1 light intermediate chain 2)
- LYZ (lysozyme)
- NEURL4 (neuralized E3 ubiquitin protein ligase 4)
- SPTLC3 (serine palmitoyltransferase long chain base subunit 3)
- MAN1C1 (mannosidase alpha class 1C member 1)
- ATP1B4 (ATPase Na+/K+ transporting family member beta 4)
- HSD17B12 (hydroxysteroid 17-beta dehydrogenase 12)
- TGIF1 (TGFB induced factor homeobox 1)
- TACO1 (translational activator of cytochrome c oxidase I)
- GMNN (geminin DNA replication inhibitor)
- OPRK1 (opioid receptor kappa 1)
- MYO18A (myosin XVIIIA)
- GDPGP1 (GDP-D-glucose phosphorylase 1)
- PKNOX1 (PBX/knotted 1 homeobox 1)
- SGSM2 (small G protein signaling modulator 2)
- ESCO2 (establishment of sister chromatid cohesion N-acetyltransferase 2)
- FBXO48 (F-box protein 48)
- NUDT19 (nudix hydrolase 19)
- PDGFB (platelet derived growth factor subunit B)
- PRPS1 (phosphoribosyl pyrophosphate synthetase 1)
- CYTH2 (cytohesin 2)
- ZBTB34 (zinc finger and BTB domain containing 34)
- NFAT5 (nuclear factor of activated T cells 5)
- RBSN (rabenosyn, RAB effector)
- SLC25A16 (solute carrier family 25 member 16)
- BMPR1A (bone morphogenetic protein receptor type 1A)
- QTRT2 (queuine tRNA-ribosyltransferase accessory subunit 2)
- GLP2R (glucagon like peptide 2 receptor)
- RAB5C (RAB5C, member RAS oncogene family)
- PPIA (peptidylprolyl isomerase A)
- CHMP1B (charged multivesicular body protein 1B)
- BMP8A (bone morphogenetic protein 8a)
- TAT (tyrosine aminotransferase)
- GNL3L (G protein nucleolar 3 like)
- CLN8 (CLN8 transmembrane ER and ERGIC protein)
- GARIN1A (golgi associated RAB2 interactor 1A)
- LAT2 (linker for activation of T cells family member 2)
- KCNE4 (potassium voltage-gated channel subfamily E regulatory subunit 4)
